PLCB3
Organism: Homo sapiens

Complexes listed under this subunit:
1. PDZK1-PLCB3-SSTR5 complex: SSTR5, PLCB3, PDZK1 [CORUM; PMID 22528496]
2. PDZK1-PLCB3- SSTR1 complex: SSTR1, PLCB3, PDZK1 [CORUM; PMID 22528496]
3. PDZK1-PLCB3- SSTR2 complex: SSTR2, PLCB3, PDZK1 [CORUM; PMID 22528496]
4. PDZK1-PLCB3- SSTR3 complex: SSTR3, PLCB3, PDZK1 [CORUM; PMID 22528496]
5. PDZK1-PLCB3- SSTR4 complex: SSTR4, PLCB3, PDZK1 [CORUM; PMID 22528496]
6. LPA(2)-NHERF2-PLC-beta3 complex: PLCB3, NHERF2, LPAR2 [CORUM; PMID 15143197]
7. CXCR2-NHERF1-PLC-beta-3 complex: NHERF1, CXCR2, PLCB3 [CORUM; PMID 23544174]